MNXR178765: TRANS-RXNAVI-26433.ce.brachyexp.CPD-8939_CPD-8939

Reaction: agarotetraose (MNXM148864) [side 1] = agarotetraose (MNXM148864) [side 2]
Mass and charge balanced. Transport between compartments.
Compounds:
- agarotetraose (MNXM148864; metacycM:CPD-8939), C24H38O19, charge 0, SMILES OC[C@H]1O[C@@H](O[C@H]2[C@H]3OC[C@@H]2O[C@@H](O[C@H]2[C@@H](O)[C@@H](CO)O[C@@H](O[C@H]4[C@H]5OC[C@@H]4O[C@@H](O)[C@H]5O)[C@@H]2O)[C@H]3O)[C@H](O)[C@@H](O)[C@H]1O

The same reaction in each source database:
- ModelSEED rxn29433 (TRANS-RXNAVI-26433.ce.brachyexp.CPD-8939_CPD-8939): agarotetraose [outside] = agarotetraose [inside]
